Fibrillary Astrocytoma
Organism: Homo sapiens
Source: DisGeNet, disease

Members (26):
1. ACVR1, AR, BRAF, DLL3, ESR1, ESR2, FGFR1, HEY1, HEY2, HGF, HIF1A, IDH2, KIAA1549, KRAS, LATS1, LATS2, MET, MMP3, MMP9, NCOA3, NDRG1, NF1, NOTCH1, NOTCH2, NTRK2, PTPN11